MNXR110659: R06934

Reaction: H(+) + pyruvate + 4-hydroxymethylsalicylaldehyde = 2-Hydroxy-4-hydroxymethylbenzalpyruvate + H2O
Mass and charge balanced.
Compounds:
- H(+) (MNXM1; mnx:PROTON), H, charge 1, SMILES [H+]
- pyruvate (MNXM23; chebi:15361), C3H3O3, charge -1, SMILES CC(=O)C(=O)[O-]
- 4-hydroxymethylsalicylaldehyde (MNXM6887; chebi:20414), C8H8O3, charge 0, SMILES O=CC1=CC=C(CO)C=C1O
- 2-Hydroxy-4-hydroxymethylbenzalpyruvate (MNXM739342; keggC:C14107), C11H10O5, charge 0, SMILES O=C(O)C(=O)/C=C/C1=CC=C(CO)C=C1O
- H2O (WATER; mnx:WATER), H2O, charge 0, SMILES [H]O[H]
EC numbers: 4.2.1.-

The same reaction in each source database:
- KEGG R06934: 2-Hydroxy-4-hydroxymethylbenzalpyruvate + H2O <=> 4-Hydroxymethylsalicylaldehyde + Pyruvate
- ModelSEED rxn04743 (R06934): H2O + 2-Hydroxy-4-hydroxymethylbenzalpyruvate = Pyruvate + 4-Hydroxymethylsalicylaldehyde
